Proposed biosynthetic pathway for nine ginsenosides
Seasonal Variation and Possible Biosynthetic Pathway of Ginsenosides in Korean Ginseng Panax ginseng Meyer. Dongmin Kim, et al. Molecules. 2018 Jul;23(7):1824. PMC6099543, F7

Proposed biosynthetic pathway for nine ginsenosides. Instead of arabinopyranosyl transfer, isomerization of Rb2 is proposed for the biosynthesis of ginsenoside Rc.

Possible Homo sapiens genes, matched automatically to the figure's text: RB1, ARAF, F2
